ModelSEED biochemistry: compounds

Lumazine (cpd02052): formula C6H3N4O2, charge -1, mass 164.0; SMILES [O-]c1nc(O)nc2nccnc12; InChIKey UYEUUXMDVNYCAM-UHFFFAOYSA-M; synonyms 1H,3H-pteridine-2,4-dione; 2,4(3H,8H)-Pteridinedione; 2,4-Dihydroxypteridine; 2,4-dihydroxypteridine; 24-DIHYDROXYPTERIDINE; Pteridine-2,4-dione; a dihydroxypteridine; pteridine-2,4-diol; KEGG C03212; MetaCyc 24-DIHYDROXYPTERIDINE, Dihydroxypteridines; ChEBI 16489; reaction: H2O + Pterin <=> NH3 + Lumazine (rxn02024)
2-Methylaminoadenosine (cpd02057): formula C11H16N6O4, charge 0, mass 296.0; SMILES CNc1nc(N)c2ncn([C@@H]3O[C@H](CO)[C@@H](O)[C@H]3O)c2n1; InChIKey UZWXAPMSNDKDNK-KQYNXXCUSA-N; KEGG C03218
3,5-Dibromo-L-tyrosine (cpd02062): formula C9H9Br2NO3, charge 0, mass 338.0; SMILES [NH3+][C@@H](Cc1cc(Br)c(O)c(Br)c1)C(=O)[O-]; InChIKey COESHZUDRKCEPA-ZETCQYMHSA-N; KEGG C03224
3,5-Dinitro-L-tyrosine (cpd02063): formula C9H8N3O7, charge -1, mass 270.0; SMILES [NH3+][C@@H](Cc1cc([N+](=O)[O-])c([O-])c([N+](=O)[O-])c1)C(=O)[O-]; InChIKey SAZOSDSFLRXREA-YFKPBYRVSA-M; synonyms 3,5-dinitrotyrosine; dinitro-L-tyrosine; KEGG C03225; MetaCyc DINITRO-L-TYROSINE
4-Hydroxypheoxyacetate (cpd02071): formula C8H7O4, charge -1, mass 167.0; SMILES O=C([O-])COc1ccc(O)cc1; InChIKey PKGWLCZTTHWKIZ-UHFFFAOYSA-M; synonyms (4-hydroxyphenoxy)acetate; (4-hydroxyphenoxy)acetic acid; KEGG C03235; MetaCyc CPD-24038; reaction: O2 + H+ + 4-Hydroxypheoxyacetate + NADH-P-OR-NOP <=> H2O + Glycolate + Chinone + NAD-P-OR-NOP (rxn60498)
5-Hydroxypentanoyl-CoA (cpd02072): formula C26H40N7O18P3S, charge -4, mass 864.0; SMILES CC(C)(COP(=O)([O-])OP(=O)([O-])OC[C@H]1O[C@@H](n2cnc3c(N)ncnc32)[C@H](O)[C@@H]1OP(=O)([O-])[O-])[C@@H](O)C(=O)NCCC(=O)NCCSC(=O)CCCCO; InChIKey AMSWDUXCNHIVFP-ZMHDXICWSA-J; synonyms 3'-phosphonatoadenosine 5'-{3-[(3R)-3-hydroxy-4-{[3-({2-[(5-hydroxypentanoyl)sulfanyl]ethyl}amino)-3-oxopropyl]amino}-2,2-dimethyl-4-oxobutyl] diphosphate}; 5-hydroxy-pentanoyl-CoA; 5-hydroxypentanoyl-CoA tetraanion; 5-hydroxypentanoyl-coenzyme A(4-); 5-hydroxyvaleryl-CoA; 5-hydroxyvaleryl-CoA(4-); delta-hydroxypentanoyl-CoA; delta-hydroxyvaleryl-CoA; KEGG C03237; MetaCyc 5-HYDROXYPENTANOYL-COA; ChEBI 57357; reaction: Acetyl-CoA + 5-Hydroxypentanoate <=> Acetate + 5-Hydroxypentanoyl-CoA (rxn02848)
Phenanthraquinone (cpd02078): formula C14H8O2, charge 0, mass 208.0; SMILES O=C1C(=O)c2ccccc2-c2ccccc21; InChIKey YYVYAPXYZVYDHN-UHFFFAOYSA-N; synonyms 9,10-Phenanthrenedione; 9,10-Phenanthroquinone; 9,10-phenanthrenequinone; 9,10-phenanthroquinone; Phenanthrenequinone; phenanthrene-9,10-dione; phenanthrenequinone; KEGG C03243; MetaCyc CPD-9192; ChEBI 37454; reaction: NADPH + H+ + Phenanthraquinone => NADP + phenanthrene-9,10-diol (rxn55475)
ADPribose 2'-phosphate (cpd02079): formula C15H20N5O17P3, charge -4, mass 636.0; SMILES Nc1ncnc2c1ncn2[C@@H]1O[C@H](COP(=O)([O-])OP(=O)([O-])OC[C@H]2O[C@@H](O)[C@H](O)[C@@H]2O)[C@@H](O)[C@H]1OP(=O)([O-])[O-]; InChIKey ICNHOLCERMYLRZ-KEOHHSTQSA-J; synonyms 2'-phospho-ADP-ribose; ADP-ribose 2'-phosphate; KEGG C03246; MetaCyc CPD-861; BiGG adprbp; reaction: H2O + NADP => H+ + Nicotinamide + ADPribose 2'-phosphate (rxn00089)
Cetraxate benzyl ester (cpd02082): formula C24H30NO4, charge 1, mass 396.0; SMILES [NH3+]C[C@H]1CC[C@H](C(=O)Oc2ccc(CCC(=O)OCc3ccccc3)cc2)CC1; InChIKey LPWHBGUXJFSETQ-XUTJKUGGSA-O; synonyms 4-(aminomethyl)cyclohexane-1-carboxylic acid [4-(2- benzyloxycarbonylethyl)phenyl] ester; [(1r,4r)-4-({4-[3-(benzyloxy)-3-oxopropyl]phenoxy}carbonyl)cyclohexyl]methanaminium; benzyl cetraxate; benzyl cetraxate cation; KEGG C03256; MetaCyc CETRAXATE-BENZYL-ESTER; ChEBI 57790; reaction: H2O + Cetraxate benzyl ester => H+ + Phenylcarbinol + Cetraxate (rxn02579)
Inosine-5'-carboxylate (cpd02093): formula C11H11N4O7, charge -1, mass 311.0; SMILES O=C([O-])OC[C@H]1O[C@@H](n2cnc3c(=O)[nH]cnc32)[C@H](O)[C@@H]1O; InChIKey CIRNIUUAKUMAGX-KQYNXXCUSA-M; KEGG C03280
Kanamycin 3'-phosphate (cpd02094): formula C18H39N4O14P, charge 2, mass 567.0; SMILES [NH3+]C[C@H]1O[C@H](O[C@H]2[C@H](O)[C@@H](O[C@H]3O[C@H](CO)[C@@H](O)[C@H]([NH3+])[C@H]3O)[C@H]([NH3+])C[C@@H]2[NH3+])[C@H](O)[C@@H](OP(=O)([O-])[O-])[C@@H]1O; InChIKey BYGWYFIZOSNIDM-CAFUKSGOSA-P; synonyms (1S,2R,3R,4S,6R)-4,6-diazaniumyl-3-(6-azaniumyl-6-deoxy-3-O-phosphono-alpha-D-glucopyranosyloxy)-2-hydroxycyclohexyl 3-azaniumyl-3-deoxy-alpha-D-glucopyranoside; Kanamycin A 3'-phosphate; kanamycin A 3'-phosphate dication; KEGG C03281; ChEBI 57909; reaction: ATP + Kanamycin A <=> ADP + H+ + Kanamycin 3'-phosphate (rxn01378)
L-threo-3-Phenylserine (cpd02099): formula C9H11NO3, charge 0, mass 181.0; SMILES [NH3+][C@H](C(=O)[O-])[C@H](O)c1ccccc1; InChIKey VHVGNTVUSQUXPS-JGVFFNPUSA-N; synonyms (2S,3R)-2-amino-3-hydroxy-3-phenylpropanoic acid; L-erythro-3-phenylserine; L-erythro-phenylserine; L-erythro-beta-phenylserine; KEGG C03290; MetaCyc CPD-8855; reaction: L-threo-3-Phenylserine <=> Glycine + Benzaldehyde (rxn01295)
Mercaptoacetyl-Phe-Leu (cpd02101): formula C17H23N2O4S, charge -1, mass 351.0; SMILES CC(C)C[C@H](NC(=O)[C@H](Cc1ccccc1)NC(=O)CS)C(=O)[O-]; InChIKey FFURXGIJWDIUDN-KBPBESRZSA-M; KEGG C03292
N-Adenylylanthranilate (cpd02102): formula C17H17N6O8P, charge -2, mass 464.0; SMILES Nc1ncnc2c1ncn2[C@@H]1O[C@H](COP(=O)([O-])Nc2ccccc2C(=O)[O-])[C@@H](O)[C@H]1O; InChIKey VRPRDYILQKJWNN-XNIJJKJLSA-L; KEGG C03293; MetaCyc CPD-486; reaction: PPi + N-Adenylylanthranilate => ATP + Anthranilate (rxn00721)
O-Decanoyl-L-carnitine (cpd02105): formula C17H33NO4, charge 0, mass 315.0; SMILES CCCCCCCCCC(=O)O[C@H](CC(=O)[O-])C[N+](C)(C)C; InChIKey LZOSYCMHQXPBFU-OAHLLOKOSA-N; synonyms (3R)-3-(decanoyloxy)-4-(trimethylazaniumyl)butanoate; L-decanoylcarnitine; O-decanoyl-(R)-carnitine; O-decanoyl-R-carnitine; decanoyl-carnitine; KEGG C03299; MetaCyc CPD-19741; ChEBI 28717; reaction: Carnitine + Decanoyl-CoA <=> CoA + O-Decanoyl-L-carnitine (rxn45217)
O-beta-D-Xyloxylzeatin (cpd02106): formula C15H21N5O5, charge 0, mass 351.0; SMILES C/C(=C\CNc1ncnc2[nH]cnc12)CO[C@@H]1OC[C@@H](O)[C@H](O)[C@H]1O; InChIKey BTXBYCHDVZGXMF-SVOARWBNSA-N; synonyms O-beta-D-Xylosylzeatin; O-beta-D-xylosylzeatin; KEGG C03300; MetaCyc CPD-174; reaction: UDP-xylose + Zeatin <=> UDP + H+ + O-beta-D-Xyloxylzeatin (rxn01528)
Prolyl-2-naphthylamide (cpd02107): formula C15H17N2O, charge 1, mass 240.0; SMILES O=C(Nc1ccc2ccccc2c1)C1CCC[NH2+]1; InChIKey IEZATIIUZVDELT-UHFFFAOYSA-O; KEGG C03305
Thien-2-ylacetonitrile (cpd02109): formula C6H5NS, charge 0, mass 123.0; SMILES N#CCc1cccs1; InChIKey CLSHQIDDCJTHAJ-UHFFFAOYSA-N; KEGG C03311
Urate D-ribonucleotide (cpd02110): formula C10H11N4O10P, charge -2, mass 379.0; SMILES O=c1[nH]c(=O)c2[nH]c(=O)n([C@@H]3O[C@H](COP(=O)([O-])[O-])[C@@H](O)[C@H]3O)c2[nH]1; InChIKey YWNXQSHHYSTFPH-UMMCILCDSA-L; KEGG C03312; MetaCyc CPD-443; reaction: Urate + Ribose 1-phosphate => Phosphate + Urate D-ribonucleotide (rxn01915)
Xanthine-8-carboxylate (cpd02112): formula C6H3N4O4, charge -1, mass 195.0; SMILES O=C([O-])c1nc2[nH]c(=O)[nH]c(=O)c2[nH]1; InChIKey VRZJGNXBSRQZGM-UHFFFAOYSA-M; synonyms 2,6-dioxo-2,3,6,7-tetrahydro-1H-purine-8-carboxylate; KEGG C03314; MetaCyc XANTHINE-8-CARBOXYLATE; ChEBI 16806; reaction: Tetrahydroxypteridine => Xanthine-8-carboxylate (rxn02902)
(Ac)2-L-Lys-D-Ala-D-Ala (cpd02115): formula C16H27N4O6, charge -1, mass 371.0; SMILES CC(=O)NCCCC[C@H](NC(C)=O)C(=O)N[C@H](C)C(=O)N[C@H](C)C(=O)[O-]; InChIKey VIHGYLJIMMKSBR-BREBYQMCSA-M; synonyms (Ac)2-L-lysyl-D-alanyl-D-alanine; KEGG C03326
(R)-2-(n-Propyl)-malate (cpd02116): formula C7H10O5, charge -2, mass 174.0; SMILES CCCC(O)(CC(=O)[O-])C(=O)[O-]; InChIKey KLURIVUFKOVPER-SSDOTTSWSA-L; KEGG C03328
Greenwald ester (cpd02119): formula C3H3O10P2, charge -5, mass 263.0; SMILES O=C([O-])C(COP(=O)([O-])[O-])OP(=O)([O-])[O-]; InChIKey XOHUEYCVLUUEJJ-UHFFFAOYSA-I; synonyms 2,3-Bisphosphoglycerate; KEGG C03339
2-Ethylhexyl phthalate (cpd02123): formula C16H21O4, charge -1, mass 277.0; SMILES CCCCC(CC)COC(=O)c1ccccc1C(=O)[O-]; InChIKey DJDSLBVSSOQSLW-UHFFFAOYSA-M; synonyms 2-{[(2-ethylhexyl)oxy]carbonyl}benzoate; mono(2-ethylhexyl) phthalate anion; KEGG C03343; MetaCyc 2-ETHYLHEXYL-PHTHALATE; ChEBI 58071; reaction: H2O + Dioctyl phthalate => H+ + 2-Ethyl-1-hexanol + 2-Ethylhexyl phthalate (rxn02932)
3,5-Dichloro-L-tyrosine (cpd02126): formula C9H8Cl2NO3, charge -1, mass 248.0; SMILES [NH3+][C@@H](Cc1cc(Cl)c([O-])c(Cl)c1)C(=O)[O-]; InChIKey MPHURJQUHZHALJ-ZETCQYMHSA-M; KEGG C03347
3-Aminopropanesulfonate (cpd02128): formula C3H9NO3S, charge 0, mass 139.0; SMILES [NH3+]CCCS(=O)(=O)[O-]; InChIKey SNKZJIOFVMKAOJ-UHFFFAOYSA-N; synonyms 3-Amino-1-propanesulfonic acid; 3-aminopropanesulfonic acid; 3-aminopropanesulphonic acid; Alzhemed; Cerebril; Tramiprosate; homotaurine; KEGG C03349; MetaCyc CPD-11725; reaction: 2-Oxoglutarate + 3-Aminopropanesulfonate <=> L-Glutamate + 3-sulfopropaldehyde (rxn21136)
3-Anise alcohol (cpd02130): formula C8H10O2, charge 0, mass 138.0; SMILES COc1cccc(CO)c1; InChIKey IIGNZLVHOZEOPV-UHFFFAOYSA-N; synonyms 3-Anisyl alcohol; 3-Methoxybenzyl alcohol; KEGG C03352
3-Methylthiopropanamine (cpd02131): formula C4H12NS, charge 1, mass 106.0; SMILES CSCCC[NH3+]; InChIKey KKYSBGWCYXYOHA-UHFFFAOYSA-O; synonyms 3-(methylsulfanyl)propan-1-aminium; 3-(methylsulfanyl)propanamine; 3-Methylthiopropylamine; 3-methylthiopropylaminium cation; 3-methylthiopropylaminium(1+); KEGG C03354; MetaCyc CPD-631; ChEBI 57866; reaction: L-Methionine + H+ => CO2 + 3-Methylthiopropanamine (rxn00458)
3-Phospho-D-erythronate (cpd02132): formula C4H6O8P, charge -3, mass 214.0; SMILES O=C([O-])[C@H](O)[C@@H](CO)OP(=O)([O-])[O-]; InChIKey CMVHVKHUWLAUNF-PWNYCUMCSA-K; KEGG C03356; reaction: H2O + Phosphoenol-4-deoxy-3-tetrulosonate => H+ + 3-Phospho-D-erythronate (rxn02936)
4-Acetamidobutanoyl-CoA (cpd02133): formula C27H41N8O18P3S, charge -4, mass 891.0; SMILES CC(=O)NCCCC(=O)SCCNC(=O)CCNC(=O)[C@H](O)C(C)(C)COP(=O)([O-])OP(=O)([O-])OC[C@H]1O[C@@H](n2cnc3c(N)ncnc32)[C@H](O)[C@@H]1OP(=O)([O-])[O-]; InChIKey UEKGDRAHBCQADD-HDRQGHTBSA-J; synonyms 3'-phosphonatoadenosine 5'-{3-[(3R)-4-{[3-({2-[(4-acetamidobutanoyl)sulfanyl]ethyl}amino)-3-oxopropyl]amino}-3-hydroxy-2,2-dimethyl-4-oxobutyl] diphosphate}; KEGG C03357; MetaCyc 4-ACETAMIDOBUTANOYL; ChEBI 58583; reaction: H2O + 4-Acetamidobutanoyl-CoA <=> Acetate + 4-Aminobutanoyl-CoA (rxn02847)
6-alpha-Maltosylglucose (cpd02138): formula C18H32O16, charge 0, mass 504.0; SMILES OC[C@H]1O[C@H](O[C@H]2[C@H](O)[C@@H](O)[C@@H](OC[C@H]3OC(O)[C@H](O)[C@@H](O)[C@@H]3O)O[C@@H]2CO)[C@H](O)[C@@H](O)[C@@H]1O; InChIKey QSESWLKFTMBIPZ-UCFFOQEWSA-N; KEGG C03367
7''-O-Phosphohygromycin (cpd02139): formula C20H39N3O16P, charge 1, mass 609.0; SMILES C[NH2+][C@H]1C[C@@H]([NH3+])[C@H](O)[C@@H](O[C@@H]2O[C@H](CO)[C@H](O)[C@@H]3OC4(O[C@H]23)O[C@H]([C@@H]([NH3+])COP(=O)([O-])[O-])[C@H](O)[C@H](O)[C@H]4O)[C@@H]1O; InChIKey DDJWTKQJOKVHBW-HUCHGKBZSA-O; KEGG C03368; reaction: ATP + Hygromycin B <=> ADP + H+ + 7''-O-Phosphohygromycin (rxn02674)
Dimethylsulfonioacetate (cpd02146): formula C4H8O2S, charge 0, mass 120.0; SMILES C[S+](C)CC(=O)[O-]; InChIKey PSBDWGZCVUAZQS-UHFFFAOYSA-N; synonyms (dimethylsulfonio)acetate; carboxymethyl-dimethyl-sulfonium; sulfobetaine; thetin; KEGG C03392; MetaCyc DIMETHYLSULFONIOACETATE; ChEBI 16471; reaction: Homocysteine + Dimethylsulfonioacetate <=> L-Methionine + H+ + S-Methylthioglycolate (rxn02901)
L-Tyrosine methyl ester (cpd02151): formula C10H14NO3, charge 1, mass 195.0; SMILES COC(=O)[C@@H]([NH3+])Cc1ccc(O)cc1; InChIKey MWZPENIJLUWBSY-VIFPVBQESA-O; synonyms 2-Amino-3-(4-hydroxy-phenyl)-propionic acid methyl ester; L-tyrosine-methyl-ester; Tyr-OMe; Tyrosine methyl ester; methyl L-tyrosinate; KEGG C03404; MetaCyc L-TYROSINE-METHYL-ESTER; ChEBI 17215; reaction: Adenosine 3-5-bisphosphate + H+ + L-Tyrosine methyl ester 4-sulfate => 3-phosphoadenylylsulfate + L-Tyrosine methyl ester (rxn02941)